Sulphur availability modulates Arabidopsis thaliana responses to iron deficiency
Sulphur availability modulates Arabidopsis thaliana responses to iron deficiency. Kevin Robe, et al. PLoS One. 2020;15(8):e0237998. PMC7440645, F8

Arabidopsis response to Fe shortage is essentially controlled at the transcriptional level and involves a complex regulatory network among which bHLH transcription factor (TF), from different clades [] play a key role. The uppermost bHLH TF in this pathway belong to the clade IVc. The expression of these TF is induced in response to Fe deficiency. The stability of clade IVc encoded proteins is regulated by a Fe-binding E3 ligase, BTS (BRUTUS), whose expression is induced by clade IVc in response to Fe shortage. The expression of PYE (POPEYE, bHLH47), a transcriptional repressor, is also induced by clade IVc bHLH. PYE represses its target genes by interacting with bHLH105/ILR3 (IAA-LEUCINE RESISTANT3) [, , ]. In addition, clade IVc bHLH act as positive regulators [, ], in particular of clade Ib bHLH TF expression. Clade Ib bHLH act as transcriptional activators by forming heterodimers with another key bHLH TF, namely FIT (FE-DEFICIENCY INDUCED TRANSCRIPTION FACTOR, bHLH29). The expression of FIT is also induced in response to Fe shortage (indirect activation by the clade IVc bHLH TF). Downstream this pathway, two R2R3-MYB whose expression is dependent on FIT and clade IVc bHLH, MYB10 and MYB72, also act as transcriptional activators. The combined action of PYE, clade Ib bHLH TF, FIT, MYB10 and MYB72 contribute to maintain Fe homeostasis when Fe availability is scarce by regulating the expression of structural genes involved in Fe uptake, transport and storage. In green are the genes for which the Fe deficiency induced expression is reduced when both Fe and S deficiencies occurs.
